Candidate Homo sapiens genes, from OCR of the figure and alias matching: MTOR, RHO, ARG1
Candidate Mus musculus genes, from OCR of the figure and alias matching: Lar, Mtor, Rho, Arg1

Caption: Potential mechanisms of cAMP elevation on neuronal regeneration: promoting growth and overcoming inhibition.The effect of elevated cAMP activity on axonal regeneration was previously hypothesised to occur in two phases; a transcription-independent phase, which covers the first 7 days of regeneration post-spinal cord injury, and a transcription-dependent phase that takes over after 7 days post-injury (Batty et al., 2017). The transcription-independent phase is thought to be regulated by PKA, acting through inhibition of Rho GTPase (Bandtlow, 2003). Rho/ROCK signaling was found to mediate the inhibitory effects on axonal growth of extracellular matrix proteins such as CSPGs and heparan sulphate proteoglycans (HSPGs), and inhibition of the Rho/ROCK pathway was reported to improve axonal regeneration (McKerracher and Higuchi, 2006). Of note, Rho/ROCK signaling is also inhibited by Epac (Boomkamp et al., 2014). The transcription-dependent phase is conceived to be mediated by cAMP-response element-binding protein (CREB), activated beforehand by PKA, which enhances transcription of arginase I (ArgI), interleukin-6 (IL-6), metallothionein (MT-I/II) and secretory leukocyte protease inhibitor (SLPI) (Siddiq and Hannila, 2015). However, Epac/Rap1 activates the B-raf/ERK pathway (Vossler et al., 1997) that also results in phosphorylation of CREB (Grewal et al., 2000) and transcription of ArgI as well as other polyamines that support axonal growth. Moreover, as Epac/Rap1 also activates Akt, it can potentially trigger the Akt/mTOR pathway, which was found to induce disinhibition of axonal growth, initiation of regeneration and maintenance of a regenerative state in retinal ganglion cells after inflammatory stimulation (Leibinger et al., 2012). AMP: Adenosine monophosphate; cAMP: cyclic adenosine 3′,5′-monophosphate; CNGC: cyclic nucleotide gated channel; Epac: exchange protein directly activated by cAMP; ERK: extracellular signal-related kinase; LAR: leukocyte common antigen-related phosphatase; LINGO 1: immunoglobin-like domain-containing protein 1; MAIs: myelin associated inhibitors; MEK: MAP kinase/ERK kinase; mTOR: mammalian target of rapamycin; NgR: Nogo receptor; PKA: protein kinase A; PTPσ: transmembrane protein tyrosine phosphatase; Rap1: Ras-proximate-1; ROCK: Rho-associated kinase.
Paper: The therapeutic potential of targeting exchange protein directly activated by cyclic adenosine 3′,5′-monophosphate (Epac) for central nervous system trauma. Alba Guijarro-Belmar, et al. Neural Regen Res. 2021 Mar;16(3):460-469. PMC7996029, F2
Pathway figure: Therapeutic potential of targeting exchange protein directly activated by cyclic adenosine 3′,5′-monophosphate (Epac) for central nervous system trauma
